Possible Homo sapiens genes, matched automatically to the figure's text: TAM, SPP1, STAT3, IL6, POSTN, IL33, CD4, CXCL16, CHI3L1, LOX, HDAC2

Caption: The protumorigenic functions of cancer‐associated fibroblasts (CAFs): Immunosuppressive niche formation and extracellular matrix (ECM) remodeling. CAFs orchestrate a multifaceted immunosuppressive microenvironment and restructure the physical matrix to drive tumor progression. Immunosuppressive niche formation: IL‐33‐stimulated macrophages secrete CXCL3 to induce myCAF activation via CXCR2. Reciprocally, POSTN+ CAFs drive SPP1+ tumor‐associated macrophage (TAM) polarization through IL‐6/STAT3, while the CXCL12‐CXCR4 axis promotes the differentiation of monocytes into lipid‐associated macrophages (LAMs). CAFs further recruit and polarize monocytes into M2‐like TAMs via CXCL12, CCL5, IL‐6, IL‐33, GM‐CSF, and CHI3L1. Antigen‐presenting cancer‐associated fibroblasts (apCAFs) induce regulatory T cell (Treg) generation from CD4+ T cells via IL‐1/TGF‐β signaling. Distinct mechanisms suppress CD8+ T cells: CAFs establish immune barriers that inhibit CD8+ T‐cell infiltration, thereby promoting resistance to immune checkpoint inhibitors (ICIs). This suppression is mediated directly via NADPH oxidase 4 (NOX4) and CXCL12, and synergistically through interactions with TAMs to drive exhaustion. Regarding myeloid‐derived suppressor cell (MDSC) expansion, distinct pathways are involved: (1) CAFs recruit CXCL16‐responsive monocytes which differentiate into MDSCs; (2) the IL‐6/STAT3 axis promotes monocyte‐to‐MDSC differentiation; and (3) histone deacetylase 2 (HDAC2) regulates this process by downregulating granulocytic chemokines, which limits the migration of MDSCs. Additionally, CAF‐secreted amyloid‐β triggers reactive oxygen species (ROS) dependent neutrophil extracellular trap (NET) formation. ECM remodeling: PDGFRα+ITGA11+CAFs secrete CHI3L1 to enhance ECM stiffness and collagen deposition, promoting vascular infiltration and lymph node metastasis (LNM). Concurrently, CAF‐mediated secretion of lysyl oxidase (LOX), metalloproteinases (MMPs), and collagens restructures the matrix to drive tumor invasion and metastasis
Paper: Cancer‐Associated Fibroblasts Functions as Multifunctional Architects of the Tumor Stroma and Represent Emerging Therapeutic Vulnerabilities. Rujiao Liu, et al. Adv Sci (Weinh). 2026 Apr;13(24). PMC13116322, F3
Pathway figure: Protumorigenic functions of cancer‐associated fibroblasts (CAFs): Immunosuppressive niche formation and extracellular matrix (ECM) remodeling
